A human gene variant entry

Variations
* mutations; OmimVar: 603833

Networks
* Thermogenesis (nt06529)

Diseases
* Cytochrome c oxidase (COX) deficiency (H01368)

Name of this variant: NDUFA4 mutation
KEGG variant 4697v1, Homo sapiens
Type: Loss of function
Gene: COXFA4  cytochrome c oxidase subunit NDUFA4

References
* Pitceathly RD et al. NDUFA4 mutations underlie dysfunction of a cytochrome c oxidase subunit linked to human neurological disease. Cell Rep 3:1795-805 (2013) PMID:23746447
